3-nitrotyrosine
Mus musculus, Comparative Toxicogenomics Database, MeSH C002744

Effects on cell and tissue processes:
- AHR gene mutant form inhibits the reaction [[[Particulate Matter co-treated with Free Radicals] results in increased cellular response to nitrosative stress] which results in increased abundance of 3-nitrotyrosine], in Lung (PMID 38310335)
- Cannabidiol inhibits the reaction [[Ethanol results in increased cellular response to nitrosative stress] which results in increased abundance of 3-nitrotyrosine], in Liver (PMID 28935932)
- [Ethanol results in increased cellular response to nitrosative stress] which results in increased abundance of 3-nitrotyrosine, in Liver (PMID 28935932)
- [[Particulate Matter co-treated with Free Radicals] results in increased cellular response to nitrosative stress] which results in increased abundance of 3-nitrotyrosine, in Lung (PMID 38310335)
- Cadmium promotes the reaction [[Dietary Fats results in increased detection of oxidative stress] which results in increased abundance of 3-nitrotyrosine], in Heart (PMID 34875320)
- [Dietary Fats results in increased detection of oxidative stress] which results in increased abundance of 3-nitrotyrosine, in Heart (PMID 34875320)
- [Particulate Matter results in increased detection of oxidative stress] which results in increased abundance of 3-nitrotyrosine, in Lung (PMID 34147136)
- [Air Pollutants results in increased abundance of Particulate Matter] affects the reaction [[PRKAA2 protein affects peptidyl-tyrosine modification] which affects the abundance of 3-nitrotyrosine], in Lung (PMID 29753072)
- [[Air Pollutants results in increased abundance of Particulate Matter] affects the reaction [PRKAA2 protein affects peptidyl-tyrosine modification]] which results in increased abundance of 3-nitrotyrosine, in Heart (PMID 29753072)
- [[Air Pollutants results in increased abundance of Particulate Matter] which results in increased peptidyl-tyrosine modification] which results in increased abundance of 3-nitrotyrosine, in Lung (PMID 29753072)
- [[Air Pollutants results in increased abundance of Particulate Matter] which results in increased peptidyl-tyrosine modification] which results in increased abundance of 3-nitrotyrosine, in Heart (PMID 29753072)
- FeCl tetrakis-2-(triethyleneglycolmonomethylether)pyridylporphyrin inhibits the reaction [[Streptozocin results in increased peptidyl-tyrosine modification] which results in increased abundance of 3-nitrotyrosine], in Pancreas (PMID 12477967)
- [Methylnitronitrosoguanidine results in increased peptidyl-tyrosine modification] which results in increased abundance of 3-nitrotyrosine, in Thymocytes, Cells, Cultured (PMID 17428624)
- [[PARP1 protein affects wound healing] which affects peptidyl-tyrosine modification] which affects the abundance of 3-nitrotyrosine, in Skin (PMID 25014793)
- [Peroxynitrous Acid results in increased peptidyl-tyrosine modification] which results in increased abundance of 3-nitrotyrosine, in Thymocytes (PMID 11744336)
- [Streptozocin results in increased peptidyl-tyrosine modification] which results in increased abundance of 3-nitrotyrosine, in Pancreas (PMID 12477967)
- adelmidrol inhibits the reaction [[dinitrobenzenesulfonic acid affects protein modification process] which results in increased abundance of 3-nitrotyrosine], in Colon (PMID 27625036)
- [[Cadmium co-treated with Dietary Fats] results in increased protein modification process] which results in increased abundance of 3-nitrotyrosine, in Heart (PMID 34875320)
- [Dietary Fats results in increased protein modification process] which results in increased abundance of 3-nitrotyrosine, in Heart (PMID 34875320)
- [dinitrobenzenesulfonic acid affects protein modification process] which results in increased abundance of 3-nitrotyrosine, in Colon (PMID 27625036)
- [[Copper Sulfate results in increased abundance of Copper] which results in increased protein nitrosylation] which results in increased abundance of 3-nitrotyrosine, in Mesencephalon (PMID 36775208)
- tempol inhibits the reaction [[Tobacco Smoke Pollution affects reactive nitrogen species metabolic process] which results in increased abundance of 3-nitrotyrosine], in Lung (PMID 32726580)
- [Tobacco Smoke Pollution affects reactive nitrogen species metabolic process] which results in increased abundance of 3-nitrotyrosine, in Lung (PMID 32726580)
- [[Pyridostigmine Bromide co-treated with Permethrin] affects reactive oxygen species metabolic process] which results in increased abundance of 3-nitrotyrosine, in Frontal Lobe (PMID 32832901)
- [Folic Acid deficiency affects superoxide anion generation] which results in increased abundance of 3-nitrotyrosine, in Cochlea, Stria Vascularis (PMID 25384423)
- [Folic Acid deficiency affects superoxide anion generation] which results in increased abundance of 3-nitrotyrosine, in Cochlea, Spiral Ganglion (PMID 25384423)
